MNXR182468: alcohol oxidase

Reaction: dotriacontan-1-ol + O2 = dotriacontanal + H2O2
Mass and charge balanced.
Compounds:
- dotriacontan-1-ol (MNXM32769; chebi:77414), C32H66O, charge 0, SMILES CCCCCCCCCCCCCCCCCCCCCCCCCCCCCCCCO
- O2 (MNXM735438; chebi:15379), O2, charge 0, SMILES O=O
- dotriacontanal (MNXM51572; chebi:84950), C32H64O, charge 0, SMILES CCCCCCCCCCCCCCCCCCCCCCCCCCCCCCCC=O
- H2O2 (MNXM732620; chebi:16240), H2O2, charge 0, SMILES [H]OO[H]

The same reaction in each source database:
- ModelSEED rxn37770 (alcohol oxidase; ALCOHOL-OXIDASE-RXN.c.metaexp.CPD-7868_CPD-7881; alcohol:oxygen oxidoreductase; ethanol oxidase): O2 + 1-dotriacontanol = H2O2 + dotriacontanal
